Gene cluster studied by experiment.
Organism: Bacteroides fragilis
Genome: NC_006347.1, 2949015-2969387
Loci: BF2566-BF2583
Evidence: sequence homology analysis, microscopy
PMID: 20829291

Genes in order:

BF_RS12180, 1-954 (-)
BF_RS12185, 1072-1968 (-)
BF_RS12190, 1975-3174 (-)
BF_RS12195, 3186-4043 (-)
BF_RS12200 (wecB), 4064-5194 (-)
BF_RS12205, 5182-6204 (-): transporter, TC 9.B.18.2.1
BF_RS12210, 6174-7178 (-): CAZyme, GT2 + GT2_Glycos_transf_2
BF_RS12215, 7190-8245 (-): CAZyme, GT2 + GT2_Glycos_transf_2
BF_RS12220, 8264-9079 (-): CAZyme, GT11
BF_RS12225, 9045-10367 (-)
BF_RS12230, 10381-11289 (-): CAZyme, GT2 + GT2_Glycos_transf_2
BF_RS12235, 11279-12415 (-)
BF_RS12240 (aepY), 12423-13544 (-)
BF_RS12245 (aepX), 13552-14859 (-)
BF_RS12250, 14866-15642 (-)
BF_RS12255, 15650-16921 (-)
BF_RS12260, 16925-18034 (-)
BF_RS12265, 18047-19492 (-): transporter, TC 2.A.66.2.23
BF_RS12270 (rfbA), 19489-20373 (-)

Together, these records describe capsule polysaccharide biosynthesis locus of Bacteroides fragilis (PUL0517).